Regulated entity: GSTA1
Type: protein
Organism: Homo sapiens
Identifier: P08263
Protein name: Glutathione S-transferase A1

Curated causal relations that act on it:
NFE2L2 (Nuclear factor erythroid 2-related factor 2) increases the expression of GSTA1 by transcriptional regulation.
  Evidence (PMID 24024136; Homo sapiens): In both models, the inducer-modified and Nrf2-bound Keap1 is inactivated and, consequently, newly synthesized Nrf2 proteins bypass Keap1 and translocate into the nucleus, bind to the ARE and drive the expression of Nrf2 target genes such as NAD(P)H quinone oxidoreductase 1 (NQO1), heme oxygenase 1 (HMOX1), glutamate-cysteine ligase (GCL) and glutathione S transferases (GSTs).

NFE2L2 (Nuclear factor erythroid 2-related factor 2) represses the expression of GSTA1 by transcriptional regulation (indirect).
  Evidence (PMID 22459801; Homo sapiens): Different expression pattern of Nrf2 regulated genes in end-stage liver disease samples were observed: glutamate-cysteine ligase (GCLC) and glutathione-S-transferase A1 (GSTA1) were significantly down-regulated in most liver disease groups, whereas heme oxidase 1 (HMOX1) and NAD(P)H dehydrogenase [quinone] 1 (NQO1) were not significantly suppressed.